Lgmn (MGI:MGI:1330838)
GO-CAM causal activity model. Organism: Mus musculus.

Annotated activities:
- Lgmn acts causally upstream of or within proteolysis (occurs in brain) [PMID 18374643]
- Lgmn acts causally upstream of or within response to acidic pH [PMID 18374643]
- Lgmn acts causally upstream of or within negative regulation of multicellular organism growth [PMID 12775715]
- Lgmn acts causally upstream of or within proteolysis [PMID 12775715]
- Lgmn acts causally upstream of or within negative regulation of neuron apoptotic process [GO_REF:0000008]
- Lgmn has peptidase activity [PMID 12775715]
Other statements:
- Lgmn (located in apical part of cell) [PMID 12775715]
- Lgmn (located in late endosome (part of columnar/cuboidal epithelial cell; part of collecting duct)) [PMID 12775715]